Reaction: 2 all-trans-retinoate (MNXM1364381) + O2 (MNXM735438) = 2 all-trans-4-oxoretinoate (MNXM6902)
Not balanced or not checked.
Compounds:
- all-trans-retinoate (MNXM1364381; chebi:35291), C20H27O2, charge -1, SMILES CC1=C(/C=C/C(C)=C/C=C/C(C)=C/C(=O)[O-])C(C)(C)CCC1
- O2 (MNXM735438; chebi:15379), O2, charge 0, SMILES O=O
- all-trans-4-oxoretinoate (MNXM6902; chebi:134186), C20H25O3, charge -1, SMILES CC1=C(/C=C/C(C)=C/C=C/C(C)=C/C(=O)[O-])C(C)(C)CCC1=O

The same reaction in each source database:
- BiGG: 2 4-oxo-retonoic acid = O2 O2 + 2 Retinoate
- VMH: O2 + 2 all-trans-retinoate => 2 4-oxo-retinoic acid

Names: 4-oxo-retinoic acid formation (oxidation)

Source identifiers: BiGG ORETNF, VMH ORETNF
MetaNetX MNXR102210
